EC 5.3.3, Transposing C=C Bonds (SABIO-RK enzyme)
Class: Isomerases > Intramolecular oxidoreductases > Transposing C=C Bonds

Reactions measured:
- 2-Hydroxymuconate <-> (Z)-5-Oxohex-2-enedioate
- cis-3-Octenoyl-CoA <-> trans-Oct-2-enoyl-CoA
- cis-3-Hexenoyl-CoA <-> trans-Hex-2-enoyl-CoA
- trans-3-Octenoyl-CoA <-> trans-Oct-2-enoyl-CoA
- trans-3-Hexenoyl-CoA <-> trans-Hex-2-enoyl-CoA
- 3-cis-Decenoyl-CoA <-> trans-Dec-2-enoyl-CoA
- trans-3-Decenoyl-CoA <-> trans-Dec-2-enoyl-CoA
- (4E)-Oxalomesaconate <-> (3Z)-2-Keto-4-carboxy-3-hexenedioate